MNXR160923: Phospholipase A2 (16:0/20:5(5Z,8Z,11Z,14Z,17Z)) (phosphatidylcholine)

Reaction: 1-16:0-2-lysophosphatidylcholine (MNXM1091649) + (5Z,8Z,11Z,14Z,17Z)-eicosapentaenoate (MNXM727959) = Phosphatidylcholine(16:0/20:5(5Z,8Z,11Z,14Z,17Z)) (MNXM1093729) + H2O (WATER)
Not balanced or not checked.
Compounds:
- 1-16:0-2-lysophosphatidylcholine (MNXM1091649; biggM:1agpc160)
- (5Z,8Z,11Z,14Z,17Z)-eicosapentaenoate (MNXM727959; chebi:58562), C20H29O2, charge -1, SMILES CC/C=C\C/C=C\C/C=C\C/C=C\C/C=C\CCCC(=O)[O-]
- Phosphatidylcholine(16:0/20:5(5Z,8Z,11Z,14Z,17Z)) (MNXM1093729; biggM:pc160205n3)
- H2O (WATER; mnx:WATER), H2O, charge 0, SMILES [H]O[H]

The same reaction in each source database:
- BiGG PLA2PC_PALM_EPA_c (Phospholipase A2 (16:0/20:5(5Z,8Z,11Z,14Z,17Z)) (phosphatidylcholine)): H+ + Timnodonic acid C20:5, n-3 + 1-16:0-2-lysophosphatidylcholine = H2O H2O + Phosphatidylcholine(16:0/20:5(5Z,8Z,11Z,14Z,17Z))
